2010204K13Rik: innate immunity interactions
Curated in InnateDB. Organism: Mus musculus.

Complex of 291 interactors (physical association; G3bp1 rna, Mug1 rna, Sepsecs rna, Kif24 rna, Rtn3 rna, Tmem210 rna, Bpifb5 rna, Bcas1 rna, Mamld1 rna, 4933411K16Rik rna, Mfge8 rna, Tead3 rna, Cope rna, P4htm rna, Dnttip1 rna, Rab11fip2 rna, Dnajc10 rna, Src rna, Fbxo28 rna, Fstl4 rna, Mrpl15 rna, Zc3h10 rna, Mob3b rna, Mt4 rna, Bdkrb1 rna, Hmox1 rna, 6030452D12Rik rna, Ubr3 rna, Ikbke rna, Ctnna1 rna, Dcaf7 rna, Kndc1 rna, Camk1g rna, Dcaf5 rna, Hira rna, Ranbp2 rna, Kpnb1 rna, Mink1 rna, BC025446 rna, 1700019G17Rik rna, Ddx17 rna, Taar9 rna, Pgf rna, Mapk8ip2 rna, Rps2 rna, Slc25a4 rna, Chid1 rna, Slc25a1 rna, Pycrl rna, Tmprss3 rna, Gm6460 rna, Draxin rna, Tnxb rna, Fus rna, Rangap1 rna, Stk17b rna, Gtpbp6 rna, Fgfr4 rna, Miox rna, 2310061C15Rik rna, Tnrc6c rna, Nlrc5 rna, Epn1 rna, Dlst rna, Neu1 rna, Asb13 rna, Rere rna, Luc7l2 rna, Srsf1 rna, Ccnc rna, Ebf4 rna, Chd4 rna, Mknk2 rna, Hadh rna, Scarf2 rna, 2310036O22Rik rna, Acsf2 rna, Cxcr4 rna, Ddi2 rna, Mtch2 rna, Zfp692 rna, Ifngr2 rna, March6 rna, Rundc3a rna, Snhg3 rna, Kpna2 rna, Sox15 rna, BC005537 rna, Hdac10 rna, Pcsk7 rna, Npm3 rna, Pfkl rna, Gabarap rna, Serpina10 rna, Ddx51 rna, Sdk2 rna, Csnk1g2 rna, Pi4ka rna, Rnf115 rna, Sumo3 rna, Gnpat rna, Masp2 rna, Tbrg4 rna, Vamp2 rna, Sdf2l1 rna, Alg9 rna, Cth rna, Parvg rna, Tssk5 rna, Sh3rf1 rna, Zranb2 rna, Sec24c rna, Recql5 rna, Psmd6 rna, Parl rna, Rsl24d1 rna, Rnf5 rna, Mdn1 rna, Rab4b rna, Rexo1 rna, Thumpd3 rna, Atp13a2 rna, Pou2af1 rna, Timm23 rna, Chd3 rna, Tmbim6 rna, Ifrd2 rna, Srsf5 rna, Gnas rna, Smg5 rna, Hnrnpab rna, Mal rna, Pex19 rna, Srpr rna, Rnf4 rna, Olfr1163 rna, Traf2 rna, Bap1 rna, Aspa rna, Shisa5 rna, Acaca rna, Ddx50 rna, Olfr684 rna, Rbx1 rna, Coq6 rna, Dtnb rna, Eif4g1 rna, Morc2a rna, Opn5 rna, Anapc2 rna, Lrrc33 rna, Rabggtb rna, Pdia6 rna, Tcf3 rna, Glt8d1 rna, Wdr61 rna, Inhbb rna, Adnp2 rna, Ilf3 rna, Ubp1 rna, Ranbp3 rna, R3hdm1 rna, Mcm7 rna, Xrn2 rna, Hiat1 rna, Mcm4 rna, Pa2g4 rna, P2rx4 rna, Dand5 rna, Slc29a1 rna, Elovl1 rna, Ccna2 rna, Rbm38 rna, Dtymk rna, Appbp2 rna, ORF61 rna, Mef2d rna, Mkrn1 rna, Tkt rna, Ddx49 rna, Dgkz rna, Amy1 rna, Nat10 rna, Ankzf1 rna, Cabin1 rna, Ptp4a2 rna, Lactb2 rna, Pml rna, Imp3 rna, Polr2d rna, Bst2 rna, Emd rna, 2010204K13Rik rna, D4Wsu53e rna, Lrrc71 rna, Rcl1 rna, Arhgap23 rna, Ahcy rna, Bhlhe40 rna, Cyb5r1 rna, Bag3 rna, Ivns1abp rna, Lphn1 rna, Ak2 rna, Spcs3 rna, Tug1 rna, Nedd8 rna, B4galt1 rna, Pitpnm2 rna, 2410001C21Rik rna, Actc1 rna, Rasal1 rna, Rnf123 rna, TDPOZ1 rna, 1300001I01Rik rna, Xrcc6bp1 rna, Rer1 rna, Cyb5b rna, Pcnp rna, Stmn1 rna, Nup62 rna, Gna11 rna, Ncapd2 rna, Dpp7 rna, Vipas39 rna, Arfgap1 rna, Cd72 rna, Mll2 rna, Klhdc2 rna, Mll3 rna, Rmnd1 rna, 2810008D09Rik rna, Wdr77 rna, Slc35c2 rna, Tlk2 rna, Pdcd6 rna, Irf3 rna, Rgl2 rna, Rrnad1 rna, Clk1 rna, BC005624 rna, Zcchc17 rna, Fermt3 rna, Dync1li1 rna, Ing4 rna, Ace rna, Mettl22 rna, Tef rna, Dnaja3 rna, Pafah1b3 rna, Pdcd11 rna, Atp2a1 rna, Sall1 rna, Ctsa rna, Atg4d rna, Rbm6 rna, Slc25a12 rna, Psmb7 rna, Dctn2 rna, Ino80 rna, Chtop rna, Fbxl3 rna, Bmi1 rna, Csnk1d rna, Arl1 rna, Clcn4-2 rna, Tuba3a rna, Oxct1 rna, Trim25 rna, Tbc1d23 rna, Pnp rna, Mbtd1 rna, Trim11 rna, Akt3 rna, Kif1c rna, Prpsap1 rna, Smap2 rna, Larp1 rna, Olfr456 rna, Supt4h1 rna, Spata2 rna, Uhrf1bp1l rna, Sae1 rna). rna immunoprecipitation, B cell, spleen, PMID 23553835